PI3K/Akt/mTOR signaling pathway and pharmacological compounds used to modulate its activity
Role of Akt-independent mTORC1 and GSK3β signaling in sublethal NMDA-induced injury and the recovery of neuronal electrophysiology and survival. Przemyslaw Swiatkowski, et al. Sci Rep. 2017;7:1539. PMC5431483, Figure 1

Schematic model of the PI3K/Akt/mTOR signaling pathway and pharmacological compounds used to modulate its activity. PI3K activity causes the conversion of PIP2 to PIP3, which then leads to the activation of Akt via PDK1-mediated phosphorylation on threonine 308. Additional mTORC2-dependent phosphorylation on serine 473 contributes to full Akt kinase activity. Phosphorylated Akt subsequently targets GSK3β, FOXO1, and TSC1/2 for inhibition by phosphorylation of specific residues. Suppression of TSC1/2 leads to activation of Rheb, mTORC1, and downstream targets. MK2206 inhibits Akt kinase activity, RAD001 inhibits mTORC1 activity, LiCl inhibits GSK3β activity, and AS1842856 inhibits FOXO1 function.

Candidate Homo sapiens genes, from OCR of the figure and alias matching: PTEN, GSK3B, TSC1, RHEB
